Myxochelin C
KEGG compound C06450

[Properties]
  Formula: C27H29N3O9
  Exact mass: 539.1904
  Mol weight: 539.5339

[Cross-references]
  PubChem: 8683
  ChEBI: 7062
  NIKKAJI: J2.767.331G
